# Coatomer subunit delta (gene ARCN1, UniProt P48444, HMDBP08332, locus 11q23.3); also called Archain, Delta-COP, Delta-coat protein

Organism: Homo sapiens
Location: Cytoplasm; Golgi apparatus membrane; Peripheral membrane protein; Peripheral membrane protein; Cytoplasmic vesicle; Cytoplasmic side; Cytoplasmic side; COPI-coated vesicle membrane
General function: Involved in protein binding
Specific function: The coatomer is a cytosolic protein complex that binds to dilysine motifs and reversibly associates with Golgi non- clathrin-coated vesicles, which further mediate biosynthetic protein transport from the ER, via the Golgi up to the trans Golgi network. Coatomer complex is required for budding from Golgi membranes, and is essential for the retrograde Golgi-to-ER transport of dilysine-tagged proteins. In mammals, the coatomer can only be recruited by membranes associated to ADP-ribosylation factors (ARFs), which are small GTP-binding proteins; the complex also influences the Golgi structural integrity, as well as the processing, activity, and endocytic recycling of LDL receptors
Domains: Adap_comp_sub (PF00928), Clat_adaptor_s (PF01217)

## Associated metabolites
Guanosine triphosphate

## Gene Ontology
Component: clathrin adaptor complex; ap-type membrane coat adaptor complex; protein complex; macromolecular complex
Function: binding; protein binding
Process: transport; protein transport; intracellular protein transport; establishment of localization; vesicle-mediated transport

## References
PMID 15489334, PMID 19608861, PMID 7782067